De novo purine biosynthesis

Organism: multiple species (generic pathway)
Source: PANTHER Pathway P02738

The de novo biosynthesis of purine deoxyribonucleotides, the monomeric units of DNA.
Website=www.biocyc.org/Ecoli
Reference: Voet and Voet (textbook) Biochemistry

Steps (the source gives no order; links and order are inferred where one step's product is used by another):

(1) State transition
Equation: PRPP + H2O + glutamine => glutamate + PPi + 5-phosphoribosylamine
Catalyst: Amidophosphoribosyl transferase
Where:
  Amidophosphoribosyl transferase: family of Homo sapiens PPAT; Anopheles gambiae 1272085; Aquifex aeolicus VF5 purF; Arabidopsis thaliana ASE3, ASE2, ASE1; Bacillus subtilis subsp. subtilis str. 168 purF; Bos taurus PPAT; Caenorhabditis briggsae A0AAE9IQE0; Caenorhabditis elegans ppat-1; Canis lupus familiaris PPAT; Deinococcus radiodurans R1 = ATCC 13939 = DSM 20539 purF; Dictyostelium discoideum purF; Drosophila melanogaster Prat, Prat2; Escherichia coli K-12 purF; Fusobacterium nucleatum subsp. nucleatum ATCC 25586 purF; Gallus gallus PPAT; Halobacterium salinarum NRC-1 purF; Macaca mulatta PPAT; Methanocaldococcus jannaschii DSM 2661 purF; Methanosarcina acetivorans C2A purF; Mus musculus Ppat; Mycobacterium tuberculosis H37Rv purF; Pan troglodytes PPAT; Pseudomonas aeruginosa PAO1 purF; Pyrobaculum aerophilum str. IM2 PAE0226, PAE0218; Rattus norvegicus Ppat; Saccharolobus solfataricus P2 purF-2, purF-1; Saccharomyces cerevisiae S288C ADE4; Schizosaccharomyces pombe 972h- ade4; Streptomyces coelicolor A3(2) purF; Synechocystis sp. PCC 6803 substr. Kazusa purF; Thermotoga maritima MSB8 purF
Next: step 2

(2) State transition
Equation: glycine + ATP + 5-phosphoribosylamine => 5-phosphoribosoyl glycineamide + ADP + PO4
Catalyst: Phosphoribosylamine glycine ligase
Where:
  Phosphoribosylamine glycine ligase: family of Homo sapiens GART; Anopheles gambiae 1279199; Aquifex aeolicus VF5 purD; Arabidopsis thaliana PUR2; Bacillus subtilis subsp. subtilis str. 168 purD; Caenorhabditis elegans F38B6.4; Canis lupus familiaris LOC100856570; Danio rerio gart; Deinococcus radiodurans R1 = ATCC 13939 = DSM 20539 purD; Escherichia coli K-12 purN, purD; Fusobacterium nucleatum subsp. nucleatum ATCC 25586 purD; Gallus gallus GART; Halobacterium salinarum NRC-1 purD; Macaca mulatta GART; Methanocaldococcus jannaschii DSM 2661 purD; Methanosarcina acetivorans C2A purD; Mus musculus Gart; Mycobacterium tuberculosis H37Rv purD; Pan troglodytes GART; Pseudomonas aeruginosa PAO1 purD, purN; Pyrobaculum aerophilum str. IM2 purD; Rattus norvegicus Gart; Saccharolobus solfataricus P2 purD; Saccharomyces cerevisiae S288C ADE57; Schizosaccharomyces pombe 972h- ade1; Streptomyces coelicolor A3(2) purD; Synechocystis sp. PCC 6803 substr. Kazusa purD; Thermotoga maritima MSB8 purD; Yarrowia lipolytica CLIB122 ADE1
Next: step 3, step 4, step 5

(3) State transition
Equation: 5-phosphoribosoyl glycineamide => 5-phosphoribosyl N-formyl glycineamide
Next: step 6

(4) State transition
Equation: 5-phosphoribosoyl glycineamide => 5-phosphoribosyl N-formyl glycineamide
Next: step 6

(5) State transition
Equation: 5-phosphoribosoyl glycineamide + 10-Formyl-THF => THF + 5-phosphoribosyl N-formyl glycineamide
Catalyst: Phosphoribosylglycinamide formyltransferase
Next: step 6

(6) State transition
Equation: ATP + 5-phosphoribosyl N-formyl glycineamide => ADP + PO4 + 5-phosphoribosyl-5-aminoimidazole
Catalyst: Phosphoribosylformylglycinamide synthase
Next: step 7

(7) State transition
Equation: 5-phosphoribosyl-5-aminoimidazole + CO2 + H2O + ATP => ADP + PO4 + N5-carboxyamino imidazol ribonucleotide
Catalyst: Phosphoribosylformylglycinamide cyclo-ligase
Next: step 8

(8) State transition
Equation: N5-carboxyamino imidazol ribonucleotide => phosphoribosyl carboxy aminoimidazole
Catalyst: N5-carboxyaminoimidazole ribonucleotide synthase
Where:
  N5-carboxyaminoimidazole ribonucleotide synthase: family of Aquifex aeolicus VF5 purE; Bacillus subtilis subsp. subtilis str. 168 purE; Bacteroides thetaiotaomicron VPI-5482 purE; Deinococcus radiodurans R1 = ATCC 13939 = DSM 20539 purE; Fusobacterium nucleatum subsp. nucleatum ATCC 25586 purE; Leptospira interrogans serovar Lai str. 56601 purE; Methanosarcina acetivorans C2A MA_1376
Next: step 9

(9) State transition
Equation: phosphoribosyl carboxy aminoimidazole + aspartate + ATP => ADP + PO4 + 5-phosphoribosyl-4-(N-succino-carboxyamide)-5-aminoimidazol
Catalyst: N5-carboxyaminoimidazole ribonucleotide mutase
Where:
  N5-carboxyaminoimidazole ribonucleotide mutase: family of Aquifex aeolicus VF5 purE; Bacillus subtilis subsp. subtilis str. 168 purE; Bacteroides thetaiotaomicron VPI-5482 purE; Deinococcus radiodurans R1 = ATCC 13939 = DSM 20539 purE; Fusobacterium nucleatum subsp. nucleatum ATCC 25586 purE; Leptospira interrogans serovar Lai str. 56601 purE; Methanosarcina acetivorans C2A MA_1376
Next: step 10

(10) State transition
Equation: 5-phosphoribosyl-4-(N-succino-carboxyamide)-5-aminoimidazol => fumarate + 5-phosphoribosyl-5-amino-4-imidazole
Catalyst: 5-Phosphoribosyl-4-(N-succinocarboxamide)-5-aminoimidazole lyase
Where:
  5-Phosphoribosyl-4-(N-succinocarboxamide)-5-aminoimidazole lyase: family of Homo sapiens ADSL; Anopheles gambiae 1273584; Aquifex aeolicus VF5 purB; Arabidopsis thaliana At1g36280, At4g18440; Bacillus subtilis subsp. subtilis str. 168 purB; Bos taurus ADSL; Caenorhabditis elegans adsl-1; Deinococcus radiodurans R1 = ATCC 13939 = DSM 20539 purB; Drosophila melanogaster Adsl; Escherichia coli K-12 purB; Fusobacterium nucleatum subsp. nucleatum ATCC 25586 C7Y58_04890; Gallus gallus ADSL; Halobacterium salinarum NRC-1 purB; Leishmania major LMJF_04_0460; Methanocaldococcus jannaschii DSM 2661 purB; Methanosarcina acetivorans C2A purB; Mus musculus Adsl; Mycobacterium tuberculosis H37Rv purB; Pan troglodytes ADSL; Plasmodium falciparum 3D7 PF3D7_0206700; Pseudomonas aeruginosa PAO1 purB; Pyrobaculum aerophilum str. IM2 PAE0972; Rattus norvegicus Adsl; Saccharolobus solfataricus P2 purB; Saccharomyces cerevisiae S288C ADE13; Schizosaccharomyces pombe 972h- ade8; Synechocystis sp. PCC 6803 substr. Kazusa purB; Thermotoga maritima MSB8 purB
Next: step 11

(11) State transition
Equation: 5-phosphoribosyl-5-amino-4-imidazole + 10-formyl-THF => phosphoribosyl-formamido-carboxamide + THF
Catalyst: AICAR transformylase
Where:
  AICAR transformylase: family of Homo sapiens ATIC; Anopheles gambiae 1281753; Aquifex aeolicus VF5 purH; Arabidopsis thaliana At2g35040; Bacillus subtilis subsp. subtilis str. 168 purH; Bos taurus ATIC; Caenorhabditis briggsae A0AAE9EW56; Caenorhabditis elegans atic-1; Canis lupus familiaris ATIC; Deinococcus radiodurans R1 = ATCC 13939 = DSM 20539 purH; Dictyostelium discoideum purH; Drosophila melanogaster CG11089; Escherichia coli K-12 purH; Fusobacterium nucleatum subsp. nucleatum ATCC 25586 purH; Gallus gallus ATIC; Halobacterium salinarum NRC-1 purH; Macaca mulatta ATIC; Methanosarcina acetivorans C2A purH; Mus musculus Atic; Mycobacterium tuberculosis H37Rv purH; Pan troglodytes ATIC; Pseudomonas aeruginosa PAO1 purH; Rattus norvegicus Atic; Saccharomyces cerevisiae S288C ADE17, ADE16; Schizosaccharomyces pombe 972h- ade10; Streptomyces coelicolor A3(2) purH; Synechocystis sp. PCC 6803 substr. Kazusa purH; Thermotoga maritima MSB8 purH
Next: step 12

(12) State transition
Equation: phosphoribosyl-formamido-carboxamide => IMP + H2O
Catalyst: IMP cyclohydrolase
Where:
  IMP cyclohydrolase: family of Homo sapiens ATIC; Anopheles gambiae 1281753; Aquifex aeolicus VF5 purH; Arabidopsis thaliana At2g35040; Bacillus subtilis subsp. subtilis str. 168 purH; Bos taurus ATIC; Caenorhabditis briggsae A0AAE9EW56; Caenorhabditis elegans atic-1; Canis lupus familiaris ATIC; Deinococcus radiodurans R1 = ATCC 13939 = DSM 20539 purH; Dictyostelium discoideum purH; Drosophila melanogaster CG11089; Escherichia coli K-12 purH; Fusobacterium nucleatum subsp. nucleatum ATCC 25586 purH; Gallus gallus ATIC; Halobacterium salinarum NRC-1 purH; Macaca mulatta ATIC; Methanosarcina acetivorans C2A purH; Mus musculus Atic; Mycobacterium tuberculosis H37Rv purH; Pan troglodytes ATIC; Pseudomonas aeruginosa PAO1 purH; Rattus norvegicus Atic; Saccharomyces cerevisiae S288C ADE17, ADE16; Schizosaccharomyces pombe 972h- ade10; Streptomyces coelicolor A3(2) purH; Synechocystis sp. PCC 6803 substr. Kazusa purH; Thermotoga maritima MSB8 purH
Next: step 13, step 16

(13) State transition
Equation: IMP + H2O + NAD => xanthosine-5-phosphate + NADH
Catalyst: IMP dehydrogenase
Where:
  IMP dehydrogenase: family of Homo sapiens IMPDH2; Aquifex aeolicus VF5 guaB; Arabidopsis thaliana IMPDH; Bacillus subtilis subsp. subtilis str. 168 guaB; Bos taurus IMPDH2, IMPDH1; Caenorhabditis briggsae A0AAE9D404; Caenorhabditis elegans T22D1.3; Candida albicans SC5314 IMH3; Canis lupus familiaris IMPDH2; Danio rerio impdh1b, impdh2, impdh1a; Deinococcus radiodurans R1 = ATCC 13939 = DSM 20539 guaB; Drosophila melanogaster ras; Escherichia coli K-12 guaB; Fusobacterium nucleatum subsp. nucleatum ATCC 25586 guaB; Gallus gallus IMPDH; Halobacterium salinarum NRC-1 guaB; Leishmania major LMJF_19_1560; Macaca mulatta IMPDH1, IMPDH2; Methanocaldococcus jannaschii DSM 2661 guaB; Monodelphis domestica IMPDH; Mus musculus Impdh1, Impdh2; Mycobacterium tuberculosis H37Rv guaB1, guaB; Ornithorhynchus anatinus IMPDH; Pan troglodytes IMPDH2, IMPDH1; Plasmodium falciparum 3D7 PF3D7_0920800; Pseudomonas aeruginosa PAO1 guaB; Rattus norvegicus Impdh2, Impdh1; Saccharomyces cerevisiae S288C IMD4, IMD3, IMD2; Schizosaccharomyces pombe 972h- gua1; Streptomyces coelicolor A3(2) guaB, guaB2; Thermotoga maritima MSB8 guaB; Xenopus tropicalis impdh2, impdh1
Next: step 14

(14) State transition
Equation: H2O + xanthosine-5-phosphate + ATP + glutamine => glutamate + PPi + GMP + AMP
Catalyst: GMP synthase
Where:
  GMP synthase: family of Homo sapiens GMPS; Anopheles gambiae AGAP010139; Aquifex aeolicus VF5 guaA; Arabidopsis thaliana At1g63660; Bacillus subtilis subsp. subtilis str. 168 guaA; Bos taurus GMPS; Deinococcus radiodurans R1 = ATCC 13939 = DSM 20539 guaA; Dictyostelium discoideum guaA; Drosophila melanogaster bur; Escherichia coli K-12 guaA; Fusobacterium nucleatum subsp. nucleatum ATCC 25586 guaA; Gallus gallus GMPS; Halobacterium salinarum NRC-1 guaAB; Macaca mulatta GMPS; Methanocaldococcus jannaschii DSM 2661 guaAB; Methanosarcina acetivorans C2A guaAB; Monodelphis domestica F6ZS89; Mus musculus Gmps; Mycobacterium tuberculosis H37Rv guaA; Pan troglodytes GMPS; Plasmodium falciparum 3D7 GMPS; Pseudomonas aeruginosa PAO1 guaA; Pyrobaculum aerophilum str. IM2 guaA; Rattus norvegicus Gmps; Saccharolobus solfataricus P2 guaAB; Saccharomyces cerevisiae S288C GUA1; Schizosaccharomyces pombe 972h- gua2; Streptomyces coelicolor A3(2) guaA; Synechocystis sp. PCC 6803 substr. Kazusa guaA; Thermococcus kodakarensis KOD1 guaAB; Thermotoga maritima MSB8 guaA
Next: step 15

(15) State transition
Equation: GMP + ATP => ADP + GDP
Catalyst: Guanylate kinase
Where:
  Guanylate kinase: family of Homo sapiens GUK1; Anopheles gambiae 1270820; Arabidopsis thaliana GK-1, GK-2, GK3; Bacillus subtilis subsp. subtilis str. 168 gmk; Bos taurus GUK1; Caenorhabditis elegans guk-1; Chlamydia trachomatis D/UW-3/CX gmk; Deinococcus radiodurans R1 = ATCC 13939 = DSM 20539 gmk; Drosophila melanogaster CG11811; Escherichia coli K-12 gmk; Fusobacterium nucleatum subsp. nucleatum ATCC 25586 gmk; Mus musculus Guk1; Mycobacterium tuberculosis H37Rv gmk; Pseudomonas aeruginosa PAO1 gmk; Rattus norvegicus Guk1; Saccharomyces cerevisiae S288C GUK1; Schizosaccharomyces pombe 972h- SPBC1198.05; Streptomyces coelicolor A3(2) gmk; Synechocystis sp. PCC 6803 substr. Kazusa gmk; Thermotoga maritima MSB8 gmk

(16) State transition
Equation: IMP + GTP + Aspartate => GDP + PO4 + adenylo-succinate
Catalyst: Adenylosuccinate synthase
Where:
  Adenylosuccinate synthase: family of Homo sapiens ADSS1, ADSS2; Anopheles gambiae 1272781; Aquifex aeolicus VF5 purA; Arabidopsis thaliana PURA; Aspergillus nidulans FGSC A4 adB; Bacillus subtilis subsp. subtilis str. 168 purA; Bos taurus ADSS2, ADSS1; Caenorhabditis elegans adss-1; Canis lupus familiaris ADSS2; Danio rerio A0A8M1P7Y0; Deinococcus radiodurans R1 = ATCC 13939 = DSM 20539 purA; Dictyostelium discoideum purA; Drosophila melanogaster Adss; Fusobacterium nucleatum subsp. nucleatum ATCC 25586 purA; Gallus gallus ADSS2; Halobacterium salinarum NRC-1 purA; Leishmania major LmjF13.1190; Macaca mulatta ADSS2; Methanocaldococcus jannaschii DSM 2661 purA; Methanosarcina acetivorans C2A purA2, purA1; Monodelphis domestica ADSSL1, ADSS; Mus musculus Adss1, Adss2; Mycobacterium tuberculosis H37Rv purA; Oryza sativa Japonica Group PURA1; Pan troglodytes ADSS2; Plasmodium falciparum 3D7 Adss; Pseudomonas aeruginosa PAO1 purA; Pyrobaculum aerophilum str. IM2 purA; Rattus norvegicus Adss2; Saccharolobus solfataricus P2 purA; Saccharomyces cerevisiae S288C ADE12; Schizosaccharomyces pombe 972h- ade2; Streptomyces coelicolor A3(2) purA; Synechocystis sp. PCC 6803 substr. Kazusa purA; Thermococcus kodakarensis KOD1 purA; Thermotoga maritima MSB8 purA
Next: step 17

(17) State transition
Equation: adenylo-succinate => fumarate + AMP
Catalyst: Adenosuccinate lyase
Where:
  Adenosuccinate lyase: family of Homo sapiens ADSL; Anopheles gambiae 1273584; Aquifex aeolicus VF5 purB; Arabidopsis thaliana At1g36280, At4g18440; Bacillus subtilis subsp. subtilis str. 168 purB; Bos taurus ADSL; Caenorhabditis elegans adsl-1; Deinococcus radiodurans R1 = ATCC 13939 = DSM 20539 purB; Drosophila melanogaster Adsl; Escherichia coli K-12 purB; Fusobacterium nucleatum subsp. nucleatum ATCC 25586 C7Y58_04890; Gallus gallus ADSL; Halobacterium salinarum NRC-1 purB; Leishmania major LMJF_04_0460; Methanocaldococcus jannaschii DSM 2661 purB; Methanosarcina acetivorans C2A purB; Mus musculus Adsl; Mycobacterium tuberculosis H37Rv purB; Pan troglodytes ADSL; Plasmodium falciparum 3D7 PF3D7_0206700; Pseudomonas aeruginosa PAO1 flcB, purB; Pyrobaculum aerophilum str. IM2 PAE0972; Rattus norvegicus Adsl; Saccharolobus solfataricus P2 purB; Saccharomyces cerevisiae S288C ADE13; Schizosaccharomyces pombe 972h- ade8; Synechocystis sp. PCC 6803 substr. Kazusa purB; Thermotoga maritima MSB8 purB

(18) State transition
Equation: ADP + RSH => H2O + dADP + RS-SR
Catalyst: ADP reductase
Where:
  ADP reductase: family of Homo sapiens RRM2, RRM1, RRM2B; Anopheles gambiae 1270247, AGAP010198; Aquifex aeolicus VF5 nrdA, nrdB; Arabidopsis thaliana RNR1, RNR2A; Aspergillus nidulans FGSC A4 ANIA_00067; Bacillus subtilis subsp. subtilis str. 168 nrdEB, yosP, nrdE, nrdF; Bos taurus RRM2B, RRM2, RRM1; Caenorhabditis briggsae A0AAE9EQ07; Caenorhabditis elegans rnr-1, rnr-2; Candida albicans SC5314 RNR1; Canis lupus familiaris RRM1; Chlamydia trachomatis D/UW-3/CX nrdB, nrdA; Danio rerio rrm2, rrm1; Deinococcus radiodurans R1 = ATCC 13939 = DSM 20539 DR_B0108, DR_2374, DR_B0109; Dictyostelium discoideum rnrB-1; Drosophila melanogaster RnrS, RnrL; Escherichia coli K-12 nrdF, nrdB, nrdE, nrdA; Fusobacterium nucleatum subsp. nucleatum ATCC 25586 C7Y58_01710, C7Y58_01715; Gallus gallus RRM1; Halobacterium salinarum NRC-1 nrdA, nrdB1, nrdB2; Macaca mulatta RRM2B, RRM1; Methanosarcina acetivorans C2A nrd; Monodelphis domestica F7GGT3, F7A4H4, RRM2B; Mus musculus Rrm2b, Rrm2, Rrm1; Mycobacterium tuberculosis H37Rv nrdZ, nrdE, nrdF2, nrdF1; Neurospora crassa OR74A rnr-2, rnr-1; Ornithorhynchus anatinus RRM1; Oryza sativa Japonica Group A0A0P0WTF8; Pan troglodytes RRM2B, RRM1; Plasmodium falciparum 3D7 PF3D7_1405600, PF3D7_1437200; Pseudomonas aeruginosa PAO1 nrdA, nrdJa, nrdB; Pyrobaculum aerophilum str. IM2 PAE3155; Rattus norvegicus Rrm2; Saccharolobus solfataricus P2 nrd; Saccharomyces cerevisiae S288C RNR4, RNR3, RNR2, RNR1; Schizosaccharomyces pombe 972h- cdc22, suc22; Streptomyces coelicolor A3(2) nrdJ, nrdL, nrdM; Synechocystis sp. PCC 6803 substr. Kazusa nrdA, slr0591; Thermotoga maritima MSB8 TM_0118; Trypanosoma brucei brucei TREU927 Tb11.v4.0004, Tb11.v4.0005, Tb11.v4.0006, Tb11.v4.0007, Tb11.02.5720
Next: step 19

(19) State transition
Equation: dADP + ATP => ADP + dATP
Catalyst: dADP kinase
Where:
  dADP kinase: family of Homo sapiens DSCAML1, NME2, NME6, NME1, NME4, NME3, NME5, NME7; Anopheles gambiae 1269986; Aquifex aeolicus VF5 ndk; Arabidopsis thaliana NDK4, NDK1, NDPK2, NDPK3; Aspergillus nidulans FGSC A4 swoH; Bacillus subtilis subsp. subtilis str. 168 ndk; Bos taurus NME7, NME6, NME5, NME3; Caenorhabditis elegans ndk-1; Canis lupus familiaris NME7, NME6, DSCAML1; Chlamydia trachomatis D/UW-3/CX ndk; Danio rerio A0A8N7UZE3, nme3, nme2b.2, nme6; Deinococcus radiodurans R1 = ATCC 13939 = DSM 20539 ndk; Dictyostelium discoideum ndkC-1, ndkM; Drosophila melanogaster nmdyn-D6, awd; Halobacterium salinarum NRC-1 ndk; Leishmania major A0ACM8PYU0; Macaca mulatta NME3, NME7; Methanocaldococcus jannaschii DSM 2661 ndk; Methanosarcina acetivorans C2A ndk; Mus musculus Nme7, Nme3, Nme2, Dscaml1, Nme6, Nme5, Nme1; Mycobacterium tuberculosis H37Rv ndkA; Neurospora crassa OR74A ndk-1; Ornithorhynchus anatinus NME1; Oryza sativa Japonica Group Os10g0563700, NDKR; Pan troglodytes H2Q705, NME7, NME5, DSCAML1, NME3, NME6; Pseudomonas aeruginosa PAO1 ndk; Pyrobaculum aerophilum str. IM2 ndk; Rattus norvegicus Nme1, Nme6, Dscaml1, Nme5, Nme7, Nme3, Nme2; Saccharolobus solfataricus P2 ndk; Saccharomyces cerevisiae S288C YNK1; Schizosaccharomyces pombe 972h- ndk1; Streptomyces coelicolor A3(2) ndk; Synechocystis sp. PCC 6803 substr. Kazusa ndk; Trypanosoma brucei brucei TREU927 Tb11.01.7800
Next: step 20

(20) State transition
Equation: Ox FlR + dATP => Red FlR + ATP
Catalyst: ATP reductase
Where:
  ATP reductase: family of Bacteroides thetaiotaomicron VPI-5482 BT_1998; Fusobacterium nucleatum subsp. nucleatum ATCC 25586 C7Y58_04605; Methanosarcina acetivorans C2A nrdD
Next: step 21

(21) State transition
Equation: Red FlR + GTP => Ox FlR + dGTP
Catalyst: GTP reductase
Where:
  GTP reductase: family of Bacteroides thetaiotaomicron VPI-5482 BT_1998; Fusobacterium nucleatum subsp. nucleatum ATCC 25586 C7Y58_04605; Methanosarcina acetivorans C2A nrdD
Next: step 20

(22) State transition
Equation: GDP + RSH => dGDP + RSSR + H2O
Catalyst: GDP reductase
Where:
  GDP reductase: family of Homo sapiens RRM2, RRM1, RRM2B; Anopheles gambiae 1270247, AGAP010198; Aquifex aeolicus VF5 nrdA, nrdB; Arabidopsis thaliana RNR1, RNR2A; Aspergillus nidulans FGSC A4 ANIA_00067; Bacillus subtilis subsp. subtilis str. 168 nrdEB, yosP, nrdE, nrdF; Bos taurus RRM2B, RRM2, RRM1; Caenorhabditis briggsae A0AAE9EQ07; Caenorhabditis elegans rnr-1, rnr-2; Candida albicans SC5314 RNR1; Canis lupus familiaris RRM1; Chlamydia trachomatis D/UW-3/CX nrdB, nrdA; Danio rerio rrm2, rrm1; Deinococcus radiodurans R1 = ATCC 13939 = DSM 20539 DR_B0108, DR_2374, DR_B0109; Dictyostelium discoideum rnrB-1; Drosophila melanogaster RnrS, RnrL; Escherichia coli K-12 nrdF, nrdB, nrdE, nrdA; Fusobacterium nucleatum subsp. nucleatum ATCC 25586 C7Y58_01710, C7Y58_01715; Gallus gallus RRM1; Halobacterium salinarum NRC-1 nrdA, nrdB1, nrdB2; Macaca mulatta RRM2B, RRM1; Methanosarcina acetivorans C2A nrd; Monodelphis domestica F7GGT3, F7A4H4, RRM2B; Mus musculus Rrm2b, Rrm2, Rrm1; Mycobacterium tuberculosis H37Rv nrdZ, nrdE, nrdF2, nrdF1; Neurospora crassa OR74A rnr-2, rnr-1; Ornithorhynchus anatinus RRM1; Oryza sativa Japonica Group A0A0P0WTF8; Pan troglodytes RRM2B, RRM1; Plasmodium falciparum 3D7 PF3D7_1405600, PF3D7_1437200; Pseudomonas aeruginosa PAO1 nrdA, nrdJa, nrdB; Pyrobaculum aerophilum str. IM2 PAE3155; Rattus norvegicus Rrm2; Saccharolobus solfataricus P2 nrd; Saccharomyces cerevisiae S288C RNR4, RNR3, RNR2, RNR1; Schizosaccharomyces pombe 972h- cdc22, suc22; Streptomyces coelicolor A3(2) nrdJ, nrdL, nrdM; Synechocystis sp. PCC 6803 substr. Kazusa nrdA, slr0591; Thermotoga maritima MSB8 TM_0118; Trypanosoma brucei brucei TREU927 Tb11.v4.0004, Tb11.v4.0005, Tb11.v4.0006, Tb11.v4.0007, Tb11.02.5720
Next: step 23

(23) State transition
Equation: dGDP + ATP => ADP + dGTP
Catalyst: dGDP kinase
Where:
  dGDP kinase: family of Homo sapiens NME2, NME3, NME1, NME4; Anopheles gambiae 1269986; Aquifex aeolicus VF5 ndk; Arabidopsis thaliana NDK4, NDPK3, NDK1, NDPK2; Aspergillus nidulans FGSC A4 swoH; Bacillus subtilis subsp. subtilis str. 168 ndk; Bos taurus NME3; Caenorhabditis elegans ndk-1; Chlamydia trachomatis D/UW-3/CX ndk; Danio rerio nme3, nme2b.2; Dictyostelium discoideum ndkC-1, ndkM; Drosophila melanogaster awd; Halobacterium salinarum NRC-1 ndk; Leishmania major A0ACM8PYU0; Macaca mulatta NME3; Methanocaldococcus jannaschii DSM 2661 ndk; Methanosarcina acetivorans C2A ndk; Mus musculus Nme3, Nme1, Nme2; Mycobacterium tuberculosis H37Rv ndkA; Neurospora crassa OR74A ndk-1; Ornithorhynchus anatinus NME1; Oryza sativa Japonica Group NDKR, Os10g0563700; Pan troglodytes H2Q705, NME3; Pseudomonas aeruginosa PAO1 ndk; Rattus norvegicus Nme1, Nme3, Nme2; Saccharolobus solfataricus P2 ndk; Saccharomyces cerevisiae S288C YNK1; Schizosaccharomyces pombe 972h- ndk1; Streptomyces coelicolor A3(2) ndk; Synechocystis sp. PCC 6803 substr. Kazusa ndk; Trypanosoma brucei brucei TREU927 Tb11.01.7800

(24) State transition
Equation: GDP + ATP => ADP + GTP
Catalyst: GDP kinase
Where:
  GDP kinase: family of Homo sapiens NME2, NME6, NME1, NME4, NME3, NME5, NME7; Anopheles gambiae 1269986; Aquifex aeolicus VF5 ndk; Arabidopsis thaliana NDK4, NDK1, NDPK2, NDPK3; Aspergillus nidulans FGSC A4 swoH; Bacillus subtilis subsp. subtilis str. 168 ndk; Bos taurus NME7, NME6, NME5, NME3; Caenorhabditis elegans ndk-1; Canis lupus familiaris NME7, NME6; Chlamydia trachomatis D/UW-3/CX ndk; Danio rerio A0A8N7UZE3, nme3, nme2b.2, nme6; Deinococcus radiodurans R1 = ATCC 13939 = DSM 20539 ndk; Dictyostelium discoideum ndkC-1, ndkM; Drosophila melanogaster nmdyn-D6, awd; Halobacterium salinarum NRC-1 ndk; Leishmania major A0ACM8PYU0; Macaca mulatta NME3, NME7; Methanocaldococcus jannaschii DSM 2661 ndk; Methanosarcina acetivorans C2A ndk; Mus musculus Nme7, Nme3, Nme2, Nme6, Nme5, Nme1; Mycobacterium tuberculosis H37Rv ndkA; Neurospora crassa OR74A ndk-1; Ornithorhynchus anatinus NME1; Oryza sativa Japonica Group Os10g0563700, NDKR; Pan troglodytes H2Q705, NME7, NME5, NME3, NME6; Pseudomonas aeruginosa PAO1 ndk; Pyrobaculum aerophilum str. IM2 ndk; Rattus norvegicus Nme1, Nme6, Nme5, Nme7, Nme3, Nme2; Saccharolobus solfataricus P2 ndk; Saccharomyces cerevisiae S288C YNK1; Schizosaccharomyces pombe 972h- ndk1; Streptomyces coelicolor A3(2) ndk; Synechocystis sp. PCC 6803 substr. Kazusa ndk; Trypanosoma brucei brucei TREU927 Tb11.01.7800

(25) State transition
Equation: ATP + AMP => ADP
Catalyst: Adenylate kinase
Where:
  Adenylate kinase: family of Homo sapiens AK8, AK5, AK1, AK3, AK4, AK2; Anopheles gambiae Adk3; Aquifex aeolicus VF5 adk; Arabidopsis thaliana ADK, At5g35170, ADK2, UMK2, At2g39270, At3g01820, UMK3, UMK1; Bacillus subtilis subsp. subtilis str. 168 adk; Bos taurus AK1, AK4, AK3; Caenorhabditis briggsae A0AAE9CUI1; Caenorhabditis elegans ZK673.2, let-754, F38B2.4; Canis lupus familiaris AK2, AK5, AK3, AK1; Chlamydia trachomatis D/UW-3/CX adk; Danio rerio ak1; Drosophila melanogaster Ak2, Ak3, Ak1; Entamoeba histolytica HM-1:IMSS AK; Escherichia coli K-12 adk; Fusobacterium nucleatum subsp. nucleatum ATCC 25586 adk; Halobacterium salinarum NRC-1 adk; Leishmania major LMJF_34_0120, LMJF_04_0960, LMJF_21_1250; Leptospira interrogans serovar Lai str. 56601 adk; Macaca mulatta AK8, LOC694395, AK3, AK5, AK2; Methanosarcina acetivorans C2A adk; Mus musculus Ak1, Ak2, Ak8, Ak5, Ak3, Ak4; Mycobacterium tuberculosis H37Rv adk; Neurospora crassa OR74A adk-1; Oryza sativa Japonica Group ADK-A, Os03g0130400, Os02g0778400, ADK-B, URA6; Pan troglodytes AK8, AK5, AK4, AK2, AK1; Plasmodium falciparum 3D7 GAK; Pseudomonas aeruginosa PAO1 adk; Rattus norvegicus Ak8, Ak2, Ak3; Saccharomyces cerevisiae S288C ADK2, ADK1; Schizosaccharomyces pombe 972h- adk1; Streptomyces coelicolor A3(2) adk; Synechocystis sp. PCC 6803 substr. Kazusa adk1, adk2; Thermotoga maritima MSB8 adk; Trichomonas vaginalis G3 TVAG_489800; Trypanosoma brucei brucei TREU927 Tb09.211.0350

Members (26): ADSL, ADSS1, ADSS2, AK1, AK2, AK3, AK4, AK5, AK8, ATIC, DSCAML1, GART, GMPS, GUK1, IMPDH2, NME1, NME2, NME3, NME4, NME5, NME6, NME7, PPAT, RRM1, RRM2, RRM2B